IGHG3 (immunoglobulin heavy constant gamma 3 (G3m marker))
Signalling relations curated in SPIKE. Organism: Homo sapiens.

Interacts with: IKBKG (Y2H) [PMID 14743216, 17145710]